Pathway figure: Personalized Genomics Approach of the Prostate Cancer
Paper: A Personalized Genomics Approach of the Prostate Cancer. Sanda Iacobas, et al. Cells. 2021 Jul;10(7):1644. PMC8305988, F4
Automatic matches of the figure's words to Homo sapiens gene names (unchecked): PTEN, EGFR, PDK1, AKT2, CHUK, CREB1, CDKN1A, AR, AKT3, CASP9, BAD, MDM2, MTOR, MMP9, NFKBIA, CREBBP, CTNNB1, CDKN1B

Caption: Significantly regulated genes central to the (a) KEGG-determined prostate cancer functional pathway in the: (b) nodule “A”, (c), nodule “B”, (d) nodule “C” with respect to the surrounding normal tissue (“N”). Regulated genes: AKT2/3 (v-akt murine thymoma viral oncogene homolog 2/3), CREB1/5 (cAMP-responsive element-binding protein 1/5), CREB3L1/4 (cAMP-responsive element-binding protein 3-like 1/4), CREBBP (CREB binding protein), FOXO1 (forkhead box O1), GSK3B (glycogen synthase kinase 3 beta), IKBKG (inhibitor of kappa light polypeptide gene enhancer in B-cells, kinase gamma), MMP9 (matrix metallopeptidase 9 (gelatinase B)), NFKBIA (nuclear factor of kappa light polypeptide gene enhancer in B-cells inhibitor, alpha), PIK3R1 (phosphoinositide-3-kinase, regulatory subunit 1 (alpha)). (modified from []).
